Organism: Nitrobacter hamburgensis (strain DSM 10229 / NCIMB 13809 / X14)

Sub-pathway: L-glutamate 5-semialdehyde from L-glutamate
Step 1 of 2: Glutamate 5-kinase, gene proB (Nham_0518), UniProt Q1QQT9, EC 2.7.2.11
  L-glutamate + ATP = L-glutamyl 5-phosphate + ADP [RHEA:14877]
  Location: Cytoplasm
  Evidence for the pathway: by sequence model
Step 2 of 2: Gamma-glutamyl phosphate reductase, gene proA (Nham_0520), UniProt Q1QQT7, EC 1.2.1.41
  L-glutamate 5-semialdehyde + phosphate + NADP(+) = L-glutamyl 5-phosphate + NADPH + H(+) [RHEA:19541]
  Location: Cytoplasm
  Evidence for the pathway: by sequence model

Pathway: L-proline biosynthesis (amino-acid biosynthesis) in Nitrobacter hamburgensis (strain DSM 10229 / NCIMB 13809 / X14).
